Reaction: (2E,6E)-farnesyl-diphosphate diphosphate-lyase [cyclizing, (+)-isoafricanol-forming]
KEGG reaction R11822

[Equation]
trans,trans-Farnesyl diphosphate + H2O <=> (+)-Isoafricanol + Diphosphate

[Compounds]
* H2O (C00001, H2O)
* Diphosphate (C00013, H4P2O7)
* trans,trans-Farnesyl diphosphate (C00448, C15H28O7P2)
* (+)-Isoafricanol (C21660, C15H26O)

[Enzymes]
* (+)-isoafricanol synthase (EC 4.2.3.157)

[Cross-references]
* RHEA: 53619
